Biosynthesis of acidocin B in Lactobacillus acidophilus

Organism: Lactobacillus acidophilus (NCBI taxon 1579)
Biosynthetic class: ribosomal, unmodified
Locus: Z34920.1
Annotation: completeness unknown, quality questionable.

Compounds
- acidocin B: bioactivity: antibacterial

Genes, in cluster order
- CAA84398.1 (60 aa, + strand)
- acdB (CAA84399.1; 91 aa, + strand): acidocin B. predicted role: biosynthetic; domains BacteriocIIc_cy
- CAA84400.1 (114 aa, + strand)

References: PMID 7551031